A KEGG ortholog group

[Functional classification]
- KEGG Orthology (KO) > Not Included in Pathway or Brite > Unclassified: metabolism > Enzymes with EC numbers

This ortholog is carbamoyltransferase.
KEGG ortholog K00612
Symbol: nodU
EC: 2.1.3.-

[Genes in model organisms]
- Pseudomonas aeruginosa PAO1: PA2069, PA5005
- Synechocystis sp. PCC 6803: sll1178

[Cross-references]
- COG: COG2192

[References]
- Mergaert P et al. Fucosylation and arabinosylation of Nod factors in Azorhizobium caulinodans: involvement of nolK, nodZ as well as noeC and/or downstream genes. Mol Microbiol 21:409-19 (1996) PMID:8858594
- D'Haeze W et al. Carbamoylation of azorhizobial Nod factors is mediated by NodU. Mol Plant Microbe Interact 12:68-73 (1999) PMID:9885196
